Pathway: ubiquinone biosynthesis
Organism: Neisseria meningitidis serogroup C / serotype 2a (strain ATCC 700532 / DSM 15464 / FAM18)

Class: Cofactor biosynthesis

Member: 4-hydroxybenzoate octaprenyltransferase, gene ubiA (NMC0688), UniProt A1KSZ7, EC 2.5.1.39
  all-trans-octaprenyl diphosphate + 4-hydroxybenzoate = 4-hydroxy-3-(all-trans-octaprenyl)benzoate + diphosphate [RHEA:27782]
  Cofactors: Mg(2+)
  Location: Cell inner membrane; Multi-pass membrane protein
  Evidence for the pathway: by sequence model
Member: 3-octaprenyl-4-hydroxybenzoate carboxy-lyase, gene ubiD (NMC1611), UniProt A1KVA2, EC 4.1.1.98
  a 4-hydroxy-3-(all-trans-polyprenyl)benzoate + H(+) = a 2-(all-trans-polyprenyl)phenol + CO2 [RHEA:41680]
  Cofactors: prenylated FMN, Mn(2+)
  Location: Cell membrane; Peripheral membrane protein
  Evidence for the pathway: by sequence model
Member: Ubiquinone/menaquinone biosynthesis C-methyltransferase UbiE, gene ubiE (NMC0697), UniProt A1KT06, EC 2.1.1.163, 2.1.1.201
  a 2-demethylmenaquinol + S-adenosyl-L-methionine = a menaquinol + S-adenosyl-L-homocysteine + H(+) [RHEA:42640]
  a 2-methoxy-6-(all-trans-polyprenyl)benzene-1,4-diol + S-adenosyl-L-methionine = a 5-methoxy-2-methyl-3-(all-trans-polyprenyl)benzene-1,4-diol + S-adenosyl-L-homocysteine + H(+) [RHEA:28286]
  Function: Methyltransferase required for the conversion of demethylmenaquinol (DMKH2) to menaquinol (MKH2) and the conversion of 2-polyprenyl-6-methoxy-1,4-benzoquinol (DDMQH2) to 2-polyprenyl-3-methyl-6-methoxy-1,4-benzoquinol (DMQH2).
  Evidence for the pathway: by sequence model
Member: Ubiquinone hydroxylase UbiM, gene ubiM (NMC1849), UniProt A1KVW0, EC 1.14.13.-, 1.14.13.240, 1.14.99.60
  a 2-(all-trans-polyprenyl)phenol + NADPH + O2 + H(+) = a 3-(all-trans-polyprenyl)benzene-1,2-diol + NADP(+) + H2O [RHEA:55892] PMID:30686758
  a 5-methoxy-2-methyl-3-(all-trans-polyprenyl)benzene-1,4-diol + AH2 + O2 = a 3-demethylubiquinol + A + H2O [RHEA:50908] PMID:30686758
  Cofactors: FAD
  Function: Catalyzes the hydroxylation of three positions of the aromatic ring during ubiquinone biosynthesis.
  Evidence for the pathway: experimental (PMID:30686758)
